Pathway: tetrahydrofolate interconversion
Organism: Paenarthrobacter aurescens (strain TC1)

Class: One-carbon metabolism

Member: Formate--tetrahydrofolate ligase, gene fhs (AAur_2892), UniProt A1R8N9, EC 6.3.4.3
  (6S)-5,6,7,8-tetrahydrofolate + formate + ATP = (6R)-10-formyltetrahydrofolate + ADP + phosphate [RHEA:20221]
  Evidence for the pathway: by sequence model
Member: Bifunctional protein FolD 1, gene folD1 (AAur_0482), UniProt A1R228, EC 1.5.1.5, 3.5.4.9
  (6R)-5,10-methylene-5,6,7,8-tetrahydrofolate + NADP(+) = (6R)-5,10-methenyltetrahydrofolate + NADPH [RHEA:22812]
  (6R)-5,10-methenyltetrahydrofolate + H2O = (6R)-10-formyltetrahydrofolate + H(+) [RHEA:23700]
  Evidence for the pathway: by sequence model
Member: Bifunctional protein FolD 2, gene folD2 (AAur_1228), UniProt A1R451, EC 1.5.1.5, 3.5.4.9
  (6R)-5,10-methylene-5,6,7,8-tetrahydrofolate + NADP(+) = (6R)-5,10-methenyltetrahydrofolate + NADPH [RHEA:22812]
  (6R)-5,10-methenyltetrahydrofolate + H2O = (6R)-10-formyltetrahydrofolate + H(+) [RHEA:23700]
  Evidence for the pathway: by sequence model
